TLR8 (toll-like receptor 8)
Signalling relations curated in SPIKE. Organism: Homo sapiens.

- Upstream: dsRNA activates (+) TLR8 by physical interaction [Zhou 2009, PMID 19437550]
- Downstream: TLR8 activates (+) MYD88 by physical interaction [Li 2010, PMID 19775907]
- Interacts with: BTK [PMID 12724322]